S-adenosyl-L-methionine biosynthesis in Mycobacterium tuberculosis (strain ATCC 25177 / H37Ra)

Class: Amino-acid biosynthesis

Sub-pathway: S-adenosyl-L-methionine from L-methionine
Step 1 of 1: S-adenosylmethionine synthase, gene metK (MRA_1401), UniProt A5U294, EC 2.5.1.6
  L-methionine + ATP + H2O = S-adenosyl-L-methionine + phosphate + diphosphate [RHEA:21080]
  Cofactors: Mg(2+), K(+)
  Location: Cytoplasm
  Evidence for the pathway: by sequence model
